Reactions and enzymes of one metabolic pathway
- no enzyme assigned: 7-Hydroxy-2',4',5'-trimethoxyisoflavone <=> 9-Demethylmunduserone
   note: unclear reaction; natural substrates
   ids: KEGG R07736; MetaCyc RXN-9057
- isoflavone 3'-hydroxylase (EC 1.14.14.88): formononetin + dioxygen + reduced [NADPH-hemoprotein reductase] = calycosin + H2O + oxidized [NADPH-hemoprotein reductase]
   note: A heme-thiolate protein (P-450). Also acts on |FRAME: BIOCHANIN-A| and other isoflavones with a 4'-methoxy group. Involved in the biosynthesis of the pterocarpin phytoalexins |FRAME: CPD-3402| and |FRAME: CPD-3631|.; natural substrates, generic, protein
   ids: MetaCyc RXN-3762
-  (EC 2.1.1): S-adenosyl-L-methionine + calycosin = S-adenosyl-L-homocysteine + 7-hydroxy-4'5'-dimethoxyisoflavone + H+
   note: natural substrates
   ids: MetaCyc RXN-9052
- no enzyme assigned: S-adenosyl-L-methionine + calycosin = 2,7-dihydroxy-4,5'-dimethoxyisoflavone + S-adenosyl-L-homocysteine
   note: natural substrates
   ids: MetaCyc RXN-9054
- no enzyme assigned: S-adenosyl-L-methionine + 2,7-dihydroxy-4,5'-dimethoxyisoflavone = H+ + 7-hydroxy-2,4,5'-trimethoxyisoflavone + S-adenosyl-L-homocysteine
   note: natural substrates
   ids: MetaCyc RXN-9056
- no enzyme assigned: 9-demethylmunduserone = rot-2'-enonate
   note: This reaction is unbalanced. Rot-2-enonate is a prenylation product of  9-demethylmunduserone .|CITS: [BHANDARI92B]|; natural substrates
   ids: MetaCyc RXN-9058
- no enzyme assigned: 7-hydroxy-4'5'-dimethoxyisoflavone = 2,7-dihydroxy-4,5'-dimethoxyisoflavone
   note: natural substrates
   ids: MetaCyc RXN-9053
Gene names in square brackets are Swiss-Prot proteins with that EC number.

Pathway: rot-2'-enonate biosynthesis (MetaCyc pathway; reactions matched in BKMS-react)